Pathway figure: Schematic representation of the current understanding of the LM and LAM biosynthetic pathway in M
Paper: Identification of a novel α(1→6) mannopyranosyltransferase MptB from Corynebacterium glutamicum by deletion of a conserved gene, NCgl1505, affords a lipomannan- and lipoarabinomannan-deficient mutant. Arun K Mishra, et al. Mol Microbiol. 2008 Jun;68(6):1595-1613. PMC2440535, F1

Caption: Schematic representation of the current understanding of the LM and LAM biosynthetic pathway in M. tuberculosis. ManT, mannosyltransferase; AraT, arabinosyltransferase; PPM, polyprenyl-1-monophosphorylmannose; DPA, decaprenyl-1-monophosphoryl-arabinose; R1, R2 and R3 represent acyl groups.
